# The HSP90/CDC37 (HSP90/CDC37) Family (TC 8.A.163)

Transporter Classification Database family. Class 8: Accessory Factors Involved in Transport; subclass 8.A: Auxiliary transport proteins.

The HSP90/CDC37 (HSP90/CDC37) Family The complex architecture of transmembrane proteins requires quality control (QC) of folding, membrane positioning, and trafficking as prerequisites for cellular homeostasis and intercellular communication (Heider et al. 2021). Cereblon (CRBN), the target of immunomodulatory drugs (IMiDs), is a co-chaperone that specifically determines chaperone activity of HSP90 toward transmembrane proteins by means of counteracting AHA1. This function is abrogated by IMiDs, which disrupt the interaction of CRBN with HSP90. Among the multiple transmembrane protein clients of CRBN-AHA1-HSP90 revealed by cell surface proteomics, is the amino acid transporter LAT1/CD98hc as a determinant of IMiD activity in multiple myeloma (MM) and present an Anticalin-based CD98hc radiopharmaceutical for MM radio-theranostics. These data establish the CRBN-AHA1-HSP90 axis in the biogenesis of transmembrane proteins, link IMiD activity to tumor metabolism, and nominate CD98hc and LAT1 as attractive diagnostic and therapeutic targets in MM (Heider et al. 2021). AUY922, an Hsp90 inhibitor, induces retinal toxicity through attenuating TRPM1 (Shen et al. 2021).